Data on one enzyme class from the literature (BRENDA) (part 8 of 8)
Reaction: 1-phosphatidyl-1D-myo-inositol 4,5-bisphosphate + H2O = 1D-myo-inositol 1,4,5-trisphosphate + diacylglycerol

Smrcka, A.V. Regulation of phosphatidylinositol-specific phospholipase C at the nuclear envelope in cardiac myocytes (2015), J. Cardiovasc. Pharmacol., 65, 203-210 .
Organisms: Homo sapiens
Natural substrates and products: 1-phosphatidyl-1D-myo-inositol 4,5-bisphosphate + H2O -> 1D-myo-inositol 1,4,5-trisphosphate + diacylglycerol; 1-phosphatidyl-1D-myo-inositol 4-phosphate + H2O -> 1D-myo-inositol 1,4-bisphosphate + diacylglycerol
Metals and ions: Ca2+ (required for activity)
Localisation: nuclear envelope; plasma membrane
Source tissue: cardiac myocyte

Di Raimo, T.; Leopizzi, M.; Mangino, G.; Rocca, C.D.; Businaro, R.; Longo, L.; Lo Vasco, V.R. Different expression and subcellular localization of phosphoinositide-specific phospholipase C enzymes in differently polarized macrophages (2016), J. Cell Commun. Signal., 10, 283-293 .
Organisms: Homo sapiens
Natural substrates and products: 1-phosphatidyl-1D-myo-inositol 4,5-bisphosphate + H2O -> 1D-myo-inositol 1,4,5-trisphosphate + diacylglycerol
Metals and ions: Ca2+ (dependent on)
Function: physiological function (the enzyme plays a complex role in macrophages during inflammation and probably also during polarization)
Localisation: cytoplasm; Golgi apparatus; nucleus; vesicle
Source tissue: macrophage (M1, M2 and unpolarized M0 macrophages)

Fais, P.; Leopizzi, M.; Di Maio, V.; Longo, L.; Della Rocca, C.; Tagliaro, F.; Bortolotti, F.; Lo Vasco, V.R. Phosphoinositide-specific phospholipase C in normal human liver and in alcohol abuse (2018), J. Cell. Biochem., 120, 7907-7917 .
Organisms: Homo sapiens
Localisation: cytoplasm (isoforms PLCbeta1, PLCeta1, PLCbeta3, PLCbeta4, PLCdelta4, and PLCeta2); membrane (isoforms PLCdelta4, PLCepsilon, and PLCgamma1); nucleus (isoform PLCeta1)
Source tissue: endothelial cell (isoform PLCdelta4); liver

Abd-El-Haliem, A.M.; Joosten, M.H. Plant phosphatidylinositol-specific phospholipase C at the center of plant innate immunity (2017), J. Integr. Plant Biol., 59, 164-179 .
Organisms: Arabidopsis thaliana, Brassica napus, Capsicum chinense, Citrus limon, Glycine max, Medicago sativa, Nicotiana benthamiana, Nicotiana tabacum, Oryza sativa, Phaseolus vulgaris, Pisum sativum, Rubia tinctorum, Solanum lycopersicum
Natural substrates and products: 1-phosphatidyl-1D-myo-inositol + H2O -> 1D-myo-inositol 1-phosphate + diacylglycerol [Phaseolus vulgaris, Pisum sativum, Nicotiana tabacum, Glycine max, Arabidopsis thaliana, Brassica napus, Medicago sativa, Solanum lycopersicum, Oryza sativa, Citrus limon, Rubia tinctorum, Nicotiana benthamiana, Capsicum chinense]; 1-phosphatidyl-1D-myo-inositol 4,5-bisphosphate + H2O -> 1D-myo-inositol 1,4,5-trisphosphate + diacylglycerol [Phaseolus vulgaris, Pisum sativum, Nicotiana tabacum, Glycine max, Arabidopsis thaliana, Brassica napus, Medicago sativa, Solanum lycopersicum, Oryza sativa, Citrus limon, Rubia tinctorum, Nicotiana benthamiana, Capsicum chinense]; 1-phosphatidyl-1D-myo-inositol 4-phosphate + H2O -> 1D-myo-inositol 1,4-bisphosphate + diacylglycerol [Phaseolus vulgaris, Pisum sativum, Nicotiana tabacum, Glycine max, Arabidopsis thaliana, Brassica napus, Medicago sativa, Solanum lycopersicum, Oryza sativa, Citrus limon, Rubia tinctorum, Nicotiana benthamiana, Capsicum chinense]
Metals and ions: Ca2+ (activates) [Phaseolus vulgaris, Pisum sativum, Nicotiana tabacum, Glycine max, Arabidopsis thaliana, Brassica napus, Medicago sativa, Solanum lycopersicum, Oryza sativa, Citrus limon, Rubia tinctorum, Nicotiana benthamiana, Capsicum chinense]
Inhibitors (-): U-73122 [Arabidopsis thaliana, Brassica napus, Capsicum chinense, Citrus limon, Glycine max, Medicago sativa, Nicotiana benthamiana, Nicotiana tabacum, Oryza sativa, Phaseolus vulgaris, Pisum sativum, Rubia tinctorum, Solanum lycopersicum]
Function: physiological function (the enzyme plays a central role in regulating early events downstream of immune-receptor activation) [Phaseolus vulgaris, Pisum sativum, Nicotiana tabacum, Glycine max, Arabidopsis thaliana, Brassica napus, Medicago sativa, Solanum lycopersicum, Oryza sativa, Citrus limon, Rubia tinctorum, Nicotiana benthamiana, Capsicum chinense]
Localisation: membrane [Phaseolus vulgaris, Pisum sativum, Nicotiana tabacum, Glycine max, Arabidopsis thaliana, Brassica napus, Medicago sativa, Solanum lycopersicum, Oryza sativa, Citrus limon, Rubia tinctorum, Nicotiana benthamiana, Capsicum chinense]

Cocco, L.; Follo, M.Y.; Manzoli, L.; Suh, P.G. Phosphoinositide-specific phospholipase C in health and disease (2015), J. Lipid Res., 56, 1853-1860 .
Organisms: Homo sapiens
Natural substrates and products: 1-phosphatidyl-1D-myo-inositol 4,5-bisphosphate + H2O -> 1D-myo-inositol 1,4,5-trisphosphate + diacylglycerol
Function: malfunction (lack of isoform PI-PLCbeta1 is linked to myelodysplastic syndrome progression toward acute myeloid leukemia. Loss of both PI-PLCbeta2 and PI-PLCbeta3 isozymes is associated with an impaired T-cell migration that is caused by an inability to increase the intracellular calcium. Isoform PI-PLCbeta 2 downregulation plays an important role in M1-M2 macrophage differentiation, whereas PI-PLCbeta3 activity is essential for promoting macrophage survival, especially in atherosclerotic plaques. Isoform PI-PLCbeta3 deficiency is also linked to the development of myeloproliferative neoplasm); physiological function (isoform PI-PLCgamma plays a specific key role in cell migration and invasion, therefore contributing to carcinogenesis. Isoform PI-PLCzeta is specifically connected with the molecular activation of oocytes following fertilization. PI-PLCbeta isozymes participate in the differentiation and activation of immune cells that control both the innate and adaptive immune systems. Isoform PI-PLCdelta1 is required for the maintenance of homeostasis in skin and metabolic tissues, while PI-PLCdelta3 specifically regulates microvilli formation in enterocytes and the radial migration of neurons in the cerebral cortex of the developing brain)
Localisation: cytoplasm (isoforms PI-PLCbeta, PI-PLCepsilon, PI-PLCeta, PI-PLCdelta, PI-PLCgamma, and PI-PLCzeta); nucleus (isoforms PI-PLCzeta and PI-PLCbeta1); plasma membrane
Source tissue: brain (isoform PI-PLCbeta1); spermatozoon (isoform PI-PLCzeta)

Sturgeon, R.M.; Magoski, N.S. A closely associated phospholipase C regulates cation channel function through phosphoinositide hydrolysis (2018), J. Neurosci., 38, 7622-7634 .
Organisms: Aplysia californica
Natural substrates and products: 1-phosphatidyl-1D-myo-inositol 4,5-bisphosphate + H2O -> 1D-myo-inositol 1,4,5-trisphosphate + diacylglycerol
Activators (+): N-(3-trifluoromethyl-phenyl)-2,4,6-trimethylbenzenesulfonamide
Inhibitors (-): U-73122
Function: physiological function (enzyme-mediated lipid signaling controls single-channel currents to ensure depolarization is maintained for an extended period of firing, termed the after discharge, when the bag cell neurons secrete egg-laying hormone to trigger reproduction. Enzyme-mediated 1-phosphatidyl-1D-myo-inositol 4,5-bisphosphate breakdown products modulate cation channel activity and left-shift cation channel voltage dependence)
Localisation: plasma membrane (the enzyme associates with the cation channel in excised patches)
Source tissue: bag cell neuron

Samaha, T. Leptospiral phosphatidylinositol-specific phospholipase C a novel conserved antigen for the definitive diagnosis of Leptospirosis (2019), Mol. Biol. Rep., 46, 2799-2807 .
Organisms: Leptospira interrogans, Leptospira interrogans 56601
Localisation: membrane [Leptospira interrogans]
Subunits: x * 50000, recombinant enzyme, SDS-PAGE [Leptospira interrogans]
Application: medicine (the leptospiral enzyme is a biomarker candidate for the serodiagnosis and pathogenesis of leptospirosis) [Leptospira interrogans]

Jones, K. Mammalian sperm contain two factors for calcium release and egg activation Phospholipase C zeta and a cryptic activating factor (2018), Mol. Hum. Reprod., 24, 465-468 .
Organisms: Mus musculus
Natural substrates and products: 1-phosphatidyl-1D-myo-inositol 4,5-bisphosphate + H2O -> 1D-myo-inositol 1,4,5-trisphosphate + diacylglycerol
Function: physiological function (the enzyme is capable of releasing calcium in an egg)
Source tissue: spermatozoon

Li, L.; Wang, F.; Yan, P.; Jing, W.; Zhang, C.; Kudla, J.; Zhang, W. A phosphoinositide-specific phospholipase C pathway elicits stress-induced Ca2+ signals and confers salt tolerance to rice (2017), New Phytol., 214, 1172-1187 .
Organisms: Oryza sativa Japonica Group
Natural substrates and products: 1-phosphatidyl-1D-myo-inositol 4,5-bisphosphate + H2O -> 1D-myo-inositol 1,4,5-trisphosphate + diacylglycerol; 1-phosphatidyl-1D-myo-inositol 4-phosphate + H2O -> 1D-myo-inositol 1,4-bisphosphate + diacylglycerol (preferred substrate. With 1-phosphatidyl-1D-myo-inositol 4-phosphate, the enzyme displays a more than 3fold higher hydrolyzing activity compared to 1-phosphatidyl-1D-myo-inositol 4,5-bisphosphate)
Substrates and products: 1-phosphatidyl-1D-myo-inositol 4-phosphate + H2O -> 1D-myo-inositol 1,4-bisphosphate + diacylglycerol (preferred substrate); the enzyme displays scarcely any activity towards 1-phosphatidyl-1D-myo-inositol or phosphatidylcholine
Metals and ions: Ca2+ (maximum activity at 0.1 mM Ca2+)
Inhibitors (-): EGTA
Function: malfunction (loss of enzyme function renders rice plants salt sensitive); physiological function (the enzyme elicits stress-induced Ca2+ signals regulating salt tolerance in rice. Enzyme-mediated Ca2+ signaling is essential for controlling Na+ accumulation in leaf blades, thus establishing whole plant salt tolerance)
Localisation: cytosol; plasma membrane
Source tissue: shoot
Variants: D161R (the mutant shows 10% and 5% hydrolyzing activity for 1-phosphatidyl-1D-myo-inositol 4,5-bisphosphate and 1-phosphatidyl-1D-myo-inositol 4-phosphate, respectively, compared to the wild type enzyme); H129A (the mutant shows less than 22% and 6% hydrolyzing activity for 1-phosphatidyl-1D-myo-inositol 4,5-bisphosphate and 1-phosphatidyl-1D-myo-inositol 4-phosphate, respectively, compared to the wild type enzyme)
Cloning: expressed as glutathione S-transferase-tagged protein in Escherichia coli

Xia, K.; Wang, B.; Zhang, J.; Li, Y.; Yang, H.; Ren, D. Arabidopsis phosphoinositide-specific phospholipase C 4 negatively regulates seedling salt tolerance (2017), Plant Cell Environ., 40, 1317-1331 .
Organisms: Arabidopsis thaliana
Natural substrates and products: 1-phosphatidyl-1D-myo-inositol 4,5-bisphosphate + H2O -> 1D-myo-inositol 1,4,5-trisphosphate + diacylglycerol
Inhibitors (-): EGTA
Function: malfunction (phosphoinositide-specific phospholipase C 4 mutant seedlings are hyposensitive to salt stress); physiological function (phosphoinositide-specific phospholipase C 4 negatively regulates seedling salt tolerance in Arabidopsis thaliana and positively regulates the salt-induced Ca2+ increase)
Source tissue: seedling
Cloning: expressed in Escherichia coli BL21 cells
Purification: Ni-chelating Sepharose column chromatography

Chen, X.; Li, L.; Xu, B.; Zhao, S.; Lu, P.; He, Y.; Ye, T.; Feng, Y.Q.; Wu, Y. Phosphatidylinositol-specific phospholipase C2 functions in auxin-modulated root development (2019), Plant Cell Environ., 42, 1441-1457 .
Organisms: Arabidopsis thaliana
Function: malfunction (plc2 mutants display multiple auxin-defective phenotypes in root development, including short primary root, impaired root gravitropism, and inhibited root hair growth); physiological function (the enzyme plays a critical role in auxin-mediated root development in Arabidopsis, in which it influences the polar distribution of the auxin efflux protein PIN2)
Source tissue: root

Kanehara, K.; Yu, C.Y.; Cho, Y.; Cheong, W.F.; Torta, F.; Shui, G.; Wenk, M.R.; Nakamura, Y. Arabidopsis AtPLC2 is a primary phosphoinositide-specific phospholipase C in phosphoinositide metabolism and the endoplasmic reticulum stress response (2015), PLoS Genet., 11, e1005511 .
Organisms: Arabidopsis thaliana
Natural substrates and products: 1-phosphatidyl-1D-myo-inositol 4,5-bisphosphate + H2O -> 1D-myo-inositol 1,4,5-trisphosphate + diacylglycerol; 1-phosphatidyl-1D-myo-inositol 4-phosphate + H2O -> 1D-myo-inositol 1,4-bisphosphate + diacylglycerol
Function: physiological function (phosphoinositide-specific phospholipase C2 is the primary phospholipase in phosphoinositide metabolism and is involved in seedling growth and the endoplasmic reticulum (ER) stress responses in Arabidopsis thaliana)
Localisation: plasma membrane
Source tissue: seedling

Beziau, D.M.; Toussaint, F.; Blanchette, A.; Dayeh, N.R.; Charbel, C.; Tardif, J.C.; Dupuis, J.; Ledoux, J. Expression of phosphoinositide-specific phospholipase C isoforms in native endothelial cells (2015), PLoS ONE, 10, e0123769 .
Organisms: Mus musculus
Natural substrates and products: 1-phosphatidyl-1D-myo-inositol 4,5-bisphosphate + H2O -> 1D-myo-inositol 1,4,5-trisphosphate + diacylglycerol
Function: physiological function (enzyme isoforms play a crucial role in endothelial signal transduction)
Source tissue: artery (mesenteric, pulmonary and middle cerebral arteries); endothelial cell
Subunits: x * 150000, SDS_PAGE

Seo, J.B.; Jung, S.R.; Huang, W.; Zhang, Q.; Koh, D.S. Charge shielding of PIP2 by cations regulates enzyme activity of phospholipase C (2015), PLoS ONE, 10, e0144432 .
Organisms: Homo sapiens
Natural substrates and products: 1-phosphatidyl-1D-myo-inositol 4,5-bisphosphate + H2O -> 1D-myo-inositol 1,4,5-triphosphate + diacylglycerol
Substrates and products: 1D-myo-inositol 1,4,5-trisphosphate fluorescent derivative WH-15 + H2O => 1D-myo-inositol 1,4,5-trisphosphate + quinomethide + 6-aminoquinoline + ?
Metals and ions: Ca2+ (stimulates activity of isoform PLCbeta1 with saturation at 0.02 mM Ca2+)
Activators (+): spermine does not stimulate the activity of isoform PLCbeta1; spermine (spermine potentiates the activity of isoform PLCgamma1)
Inhibitors (-): Ba2+; Mg2+; neomycin (neomycin does not inhibit the enzyme activity completely); putrescine (putrescine is less efficient than divalent cations in reducing isoform PLCbeta1 activity); spermidine; spermine
IC50: 0.006 mM for neomycin (isoform PLCdelta1, at pH 7.3 and 25°C); 0.011 mM for neomycin (isoform PLCbeta1, at pH 7.3 and 25°C); 0.024 mM for neomycin (isoform PLCgamma1, at pH 7.3 and 25°C); 0.4 mM for spermine (isoform PLCbeta1, at pH 7.3 and 25°C); 1.7 mM for spermine (isoform PLCdelta1, at pH 7.3 and 25°C); 4 mM for spermine (isoform PLCgamma1, at pH 7.3 and 25°C)
Source tissue: HEK-293 cell

Liu, P.; Peng, H.; Zhu, J. Juvenile hormone-activated phospholipase C pathway enhances transcriptional activation by the methoprene-tolerant protein (2015), Proc. Natl. Acad. Sci. USA, 112, E1871-E1879 .
Organisms: Aedes aegypti
Natural substrates and products: 1-phosphatidyl-1D-myo-inositol 4,5-bisphosphate + H2O -> 1D-myo-inositol 1,4,5-triphosphate + diacylglycerol
Activators (+): juvenile hormone III
Inhibitors (-): U-73122
Localisation: cytoplasm; plasma membrane
Source tissue: Aag-2 cell

Xie, J.; Zhou, J.; Xia, J.; Zeng, Y.; Huang, G.; Zeng, W.; Fan, T.; Li, L.; Zeng, X.; Tao, Q. Phospholipase C delta 1 inhibits WNT/beta-catenin and EGFR-FAK-ERK signaling and is disrupted by promoter CpG methylation in renal cell carcinoma (2023), Clin. Epigenetics, 15, 30.
Organisms: Homo sapiens
Function: drug target (the enzyme (PLCD1) is a promising treatment target for renal cell carcinoma); physiological function (the enzyme (PLCD1) is a potent tumor suppressor frequently inactivated by promoter methylation in RCC and exerts its tumor suppressive functions via suppressing WNT/beta-catenin and EGFR-FAK-ERK signaling); physiological function (the enzyme is involved in calcium homeostasis, energy metabolism, intracellular transport and signal transduction); physiological function (the enzyme (PLCD1) mediates cellular metabolism and homeostasis, intracellular signal transduction and movement)
Expression: down-regulated (PLCD1 is a functional tumor suppressor gene downregulated by promoter CpG methylation in renal cell carcinoma)
Source tissue: bone marrow; brain; breast; colon; esophagus; heart; HEK-293 cell; kidney; larynx; liver; lung; lymph node; ovary; pancreas; placenta; prostate gland; rectum; RHEK-1 cell; spleen; stomach; testis; trachea; uterine cervix
Application: diagnostics (the enzyme (PLCD1) is a promising prognostic biomarker for renal cell carcinoma)

Enzyme: EC 3.1.4.11: phosphoinositide phospholipase C.
Smrcka 2015, Names used: phosphatidylinositol-specific phospholipase C; PLC
Di Raimo 2016, Names used: phosphoinositide-specific phospholipase C; PLCbeta1 (isoform); PLCbeta2 (isoform); PLCbeta3 (isoform); PLCbeta4 (isoform); PLCdelta1 (isoform); PLCdelta3 (isoform); PLCdelta4 (isoform); PLCepsilon (isoform); PLCeta1 (isoform); PLCeta2 (isoform); PLCgamma1 (isoform); PLCgamma2 (isoform)
Fais 2018, Names used: phosphoinositide-specific phospholipase C; PI-specific phospholipase C; PLCbeta1 (isoform); PLCbeta3 (isoform); PLCbeta4 (isoform); PLCdelta1 (isoform); PLCdelta3 (isoform); PLCdelta4 (isoform); PLCepsilon (isoform); PLCeta1 (isoform); PLCeta2 (isoform); PLCgamma1 (isoform)
Abd-El-Haliem 2017, Names used: phosphoinositide-specific phospholipase C [Phaseolus vulgaris, Pisum sativum, Nicotiana tabacum, Glycine max, Arabidopsis thaliana, Brassica napus, Medicago sativa, Solanum lycopersicum, Oryza sativa, Citrus limon, Rubia tinctorum, Nicotiana benthamiana, Capsicum chinense]; PI-PLC [Phaseolus vulgaris, Pisum sativum, Nicotiana tabacum, Glycine max, Arabidopsis thaliana, Brassica napus, Medicago sativa, Solanum lycopersicum, Oryza sativa, Citrus limon, Rubia tinctorum, Nicotiana benthamiana, Capsicum chinense]
Cocco 2015, Names used: phosphoinositide-specific phospholipase C; PI-PLCbeta1 (isoform); PI-PLCbeta2 (isoform); PI-PLCbeta3 (isoform); PI-PLCdelta1 (isoform); PI-PLCdelta3 (isoform); PI-PLCepsilon (isoform); PI-PLCeta (isoform); PI-PLCgamma (isoform); PI-PLCzeta (isoform)
Sturgeon 2018, Names used: phospholipase C; PLC
Samaha 2019, Protein: serovar Lai [Leptospira interrogans, Leptospira interrogans 56601]
Samaha 2019, Names used: phosphatidylinositol-specific phospholipase C [Leptospira interrogans]; PI-PLC [Leptospira interrogans]
Jones 2018, Names used: phospholipase C zeta; PLC zeta
Li 2017, Protein: cultivar Nipponbare
Li 2017, Names used: phosphoinositide-specific phospholipase C; PI-PLC; PLC1
Xia 2017, Protein: ecotype Col-0
Xia 2017, Names used: phosphoinositide-specific phospholipase C 4; PI-PLC; PLC4
Chen 2019, Protein: ecotype Columbia-0
Chen 2019, Names used: phosphatidylinositol-specific phospholipase C2; PLC2
Kanehara 2015, Names used: phosphoinositide-specific phospholipase C2; PLC2
Beziau 2015, Names used: phosphoinositide-specific phospholipase C; PLCbeta1 (isoform); PLCbeta2 (isoform); PLCbeta3 (isoform); PLCbeta4 (isoform); PLCdelta1 (isoform); PLCdelta3 (isoform); PLCdelta4 (isoform); PLCepsilon (isoform); PLCeta1 (isoform); PLCeta2 (isoform); PLCgamma1 (isoform); PLCgamma2 (isoform)
Seo 2015, Names used: phospholipase C; PLCbeta1 (isoform); PLCdelta1 (isoform); PLCgamma1 (isoform)
Liu 2015, Names used: phospholipase C; PLC
Xie 2023, Protein: PLCD1 (P51178)
Xie 2023, Names used: phospholipase C delta 1; PLCD1